# Dipeptidyl peptidase 4 (gene DPP4, UniProt P27487, HMDBP01651, locus 2q24.3); also called ADABP, ADCP-2, Adenosine deaminase complexing protein 2, CD26 antigen, DPP IV, Dipeptidyl peptidase 4 membrane form, Dipeptidyl peptidase 4 soluble form, Dipeptidyl peptidase IV, Dipeptidyl peptidase IV membrane form, Dipeptidyl peptidase IV soluble form, T-cell activation antigen CD26, TP103

Organism: Homo sapiens
Type: enzyme
EC: 3.4.14.5
Location: Cell membrane; Single-pass type II membrane protein; Single-pass type II membrane protein; Single-pass type II membrane protein; Single-pass type II membrane protein; Apical cell membrane; Cell junction; Cell projection; Cell projection; Membrane raft; invadopodium membrane; lamellipodium membrane
General function: Involved in serine-type endopeptidase activity
Specific function: Cell surface glycoprotein receptor involved in the costimulatory signal essential for T-cell receptor (TCR)-mediated T-cell activation. Acts as a positive regulator of T-cell coactivation, by binding at least ADA, CAV1, IGF2R, and PTPRC. Its binding to CAV1 and CARD11 induces T-cell proliferation and NF- kappa-B activation in a T-cell receptor/CD3-dependent manner. Its interaction with ADA also regulates lymphocyte-epithelial cell adhesion. In association with FAP is involved in the pericellular proteolysis of the extracellular matrix (ECM), the migration and invasion of endothelial cells into the ECM. May be involved in the promotion of lymphatic endothelial cells adhesion, migration and tube formation. When overexpressed, enhanced cell proliferation, a process inhibited by GPC3. Acts also as a serine exopeptidase with a dipeptidyl peptidase activity that regulates various physiological processes by cleaving peptides in the circulation, including many chemokines, mitogenic growth factors, neuropeptides and peptide hormones. Removes N-terminal dipeptides sequentially from polypeptides having unsubstituted N-termini provided that the penultimate residue is proline
Domains: DPPIV_N (PF00930), Peptidase_S9 (PF00326)

## Associated metabolites
4-Hydroxyproline; Sitagliptin (PMID 16338283, 16490580, 16682937, 16855072, 16868220, 18182122, 17407649, 17352516, 17593236, 17315049, 19065993, 11752352); D-Mannose (PMID 17139284, 17016423, 10592235); Vildagliptin (PMID 15562200, 8100523, 19149538); Saxagliptin (PMID 16033281)

## Gene Ontology
Component: cell part; membrane
Function: hydrolase activity; serine-type peptidase activity; serine hydrolase activity; serine-type endopeptidase activity; endopeptidase activity; peptidase activity, acting on l-amino acid peptides; peptidase activity; catalytic activity
Process: protein metabolic process; proteolysis; macromolecule metabolic process; metabolic process

## References
PMID 19159218, PMID 15489334, PMID 16335952, PMID 1677636, PMID 8101391, PMID 7907293, PMID 10951221, PMID 11772392, PMID 14691230, PMID 17287217, PMID 1352704, PMID 1347043, PMID 1352530, PMID 8094732, PMID 7927537, PMID 1977364, PMID 7487939, PMID 17549790, PMID 8096237, PMID 8526932, PMID 9413751, PMID 10570924, PMID 11027426, PMID 10880264, PMID 10900005, PMID 11773049, PMID 12676959, PMID 15448155, PMID 16651416, PMID 18708048, PMID 19557413, PMID 12832764, PMID 12646248, PMID 12483204, PMID 12906826